# GIPR
Type: protein
Organism: Homo sapiens
Identifier: P48546
Protein name: Gastric inhibitory polypeptide receptor

Curated causal relations that act on it:
GIP (Gastric inhibitory polypeptide) up-regulates the activity of GIPR by binding.
  Evidence (PMID 35065096; Homo sapiens, pancreatic beta cell): GLP-1 and GIP exert their physiological actions via stimulation of the two G protein-coupled receptors (GPCRs): the GLP-1 receptor (GLP-1R) and the GIP receptor (GIPR), respectively.

2-[2-Amino-5-(3,4-dimethoxyphenyl)pyrimidin-4-yl]-5-[(4-bromobenzyl)oxy]phenol (small molecule) up-regulates the activity of GIPR by chemical activation.
  Evidence (PMID 31160049; Homo sapiens, HEK-293A cell; Ligand-GPCR dataset): Here we systematically quantified ligand-induced interactions between 148 GPCRs and all 11 unique G alpha subunit C-termini. For each receptor, we probed chimeric G alpha subunit activation via a transforming growth factor-alpha (TGF alpha) shedding response in HEK293 cells lacking endogenous Gq/11- and G12/13- signaling.   We defined positive coupling if any member of the subfamily scored LogRAi ≥ -1 and negative coupling if all of the members scored LogRAi < -1 (Figure 3A-B). ROC analysis gives AUC = 0.78 (Figure S4A) when considering high-confidence known coupling data and suggested a threshold of LogRAi ≥ -1.0 for defining true couplings.   The score associated to this interaction has a LogRAi ≥ -1.0.